EC 1.1.1.86: ketol-acid reductoisomerase (NADP+) (BRENDA) (part 2 of 7)
Reaction: (2R)-2,3-dihydroxy-3-methylbutanoate + NADP+ = (2S)-2-hydroxy-2-methyl-3-oxobutanoate + NADPH + H+

Substrates and products (continued):
- pyrroline-5-carboxylate + NADPH + H+ -> ? + NADP+; Corynebacterium glutamicum, Streptomyces griseus, Streptomyces viridifaciens, Streptomyces pristinaespiralis, Streptomyces coelicolor, Streptomyces lividans, Streptomyces ambofaciens, Streptomyces avermitilis [Verdel-Aranda 2015]
- pyruvate + NADPH + H+ -> 2-hydroxypropanoate + NADP+; Corynebacterium glutamicum, Streptomyces griseus, Streptomyces viridifaciens, Streptomyces pristinaespiralis, Streptomyces coelicolor, Streptomyces lividans, Streptomyces ambofaciens, Streptomyces avermitilis [Verdel-Aranda 2015]
- pyruvate + NADPH + H+ <=> ?; Escherichia coli [Tyagi 2005a]

Cofactors:
- NADH; Ignisphaera aggregans, Azotobacter vinelandii, Alicyclobacillus acidocaldarius subsp. acidocaldarius, uncultured archaeon [Cahn 2015]
- NADH (higher activity by with NADPH as compared to NADH. kcat/Km ratio of NADH/NADPH is 0.051); Sulfolobus acidocaldarius [Chen 2018]
- NADH (prefers NADPH over NADH); Meiothermus ruber [Reisse 2015]
- NADH (the enzyme is bispecific to NADH and NADPH); Saccharolobus solfataricus [Chen 2019]
- NADP+; Escherichia coli, Corynebacterium glutamicum, Oryza sativa [Aulabaugh 1990, Tyagi 2005a, Leyval 2003, Tyagi 2005b, Liu 2009, Leung 2009, Tadrowski 2016]
- NADPH; Saccharomyces cerevisiae, Vigna radiata var. radiata, Neurospora crassa, Salmonella enterica subsp. enterica serovar Typhimurium, Escherichia coli, Spinacia oleracea, Hordeum vulgare, Ipomoea purpurea, Solanum nigrum, Triticum aestivum, Corynebacterium glutamicum, Oryza sativa, Ignisphaera aggregans, Azotobacter vinelandii, Alicyclobacillus acidocaldarius subsp. acidocaldarius, uncultured archaeon, Mycobacterium tuberculosis, Staphylococcus aureus [Ryan 1974, Satyanarayana 1965, Kiritani 1966, Hofler 1975, Chunduru 1989, Dumas 1989, Aulabaugh 1990, Mrachko 1992, Dumas 1992, Durner 1993, Dumas 1994, Biou 1997, Rane 1997, Dumas 1997, Wessel 1998, Thomazeau 2000, Dumas 2001, Tyagi 2005a, Leyval 2003, Elisakova 2005, Lee 2005, Liu 2009, Cahn 2015, Lv 2016, Wun 2020]
- NADPH; further papers [Patel 2017, Lin 2021, Krishna 2020]
- NADPH (4 mol of NADPH bind per mol of enzyme); Salmonella enterica subsp. enterica serovar Typhimurium [Shematek 1973]
- NADPH (binding of NADPH is enthalpy driven. NADPH binding may have an opposing effect to that of Mg2+ binding by inducing an increase in structural stability); Escherichia coli [Wong 2012]
- NADPH (higher activity by with NADPH as compared to NADH. kcat/Km ratio of NADH/NADPH is 0.051); Sulfolobus acidocaldarius [Chen 2018]
- NADPH (prefers NADPH over NADH); Meiothermus ruber [Reisse 2015]
- NADPH (required, the majority of the NADP+ molecule binds to the N-domain of KARI with polar contacts with 11 residues, including W133, G134, S135, Q136, R162, S165, S167, S201, D202, Q205, and G254. There are also contacts with the C-domain, although these are much fewer and involve only the phosphoryl oxygen atoms and the oxygen and nitrogen atoms of the nicotinamide group in NADPH, forming contacts with C517, S518, and T519, and with R589 in the polypeptide); Oryza sativa [Leung 2009]
- NADPH (specific for B-side of NADPH); Salmonella enterica subsp. enterica serovar Typhimurium [Arfin 1969]
- NADPH (the enzyme is bispecific to NADH and NADPH); Saccharolobus solfataricus [Chen 2019]
- NADPH (the enzyme prefers NADPH as a cofactor rather than NADH. kcat/Km for NADPH is 322fold higher than kcat/KM for NADH); Corynebacterium glutamicum [Lee 2019]

Metals and ions:
- Mn2+, Co2+, Ni2+, Zn2+, Ca2+, Cu2+ and Co3+ can not substitute for Mg2+; Escherichia coli [Chunduru 1989, Dumas 2001]
- metal ions other than Mg2+ are inhibitory; Neurospora crassa [Kiritani 1966]
- no metal ions required; Vigna radiata var. radiata, Triticum aestivum [Satyanarayana 1965, Dumas 2001]
- the NADPH reaction step requires a divalent cation, e.g. Mg2+, Mn2+, or Co2+, but in a non-specific manner; Oryza sativa [Liu 2009]
- the enzyme catalyzes a two-step reaction: an alkyl migration that requires Mg2+, and a reduction reaction involving NADPH. For the reduction reaction, a divalent metal ion is also required, with any of Mg2+, Mn2+, Co2+, or Ni2+ utilized in this role; Oryza sativa [Leung 2009]
- Co2+ (the reaction requires a divalent metal ion); Escherichia coli [Tyagi 2005a]
- Mg2+; Oryza sativa, Saccharolobus solfataricus [Wang 2007, Chen 2019]
- Mg2+ (Km for Mg2+: 0.0045 mM, at pH 8.2, 30°C); Spinacia oleracea [Dumas 1992]
- Mg2+ (Km: 0.35 mM, pH 10, reaction with acetolactate); Escherichia coli [Mrachko 1992]
- Mg2+ (Km: 0.4 mM, pH 8.5); Escherichia coli [Mrachko 1992]
- Mg2+ (Km: 0.42 mM); Escherichia coli [Chunduru 1989]
- Mg2+ (Km: 0.45 mM, pH 6.7, reaction with acetolactate); Escherichia coli [Mrachko 1992]
- Mg2+ (Km: 0.5 mM); Spinacia oleracea [Dumas 1997]
- Mg2+ (Km: 0.77 mM); Salmonella enterica subsp. enterica serovar Typhimurium [Hofler 1975]
- Mg2+ (Mg2+-dependent enzyme); Staphylococcus aureus [Patel 2017]
- Mg2+ (active site contains two divalent Mg2+ cations); Staphylococcus aureus [Yu 2020]
- Mg2+ (dependent on); Escherichia coli, Oryza sativa, Mycobacterium tuberculosis [Tadrowski 2016, Lv 2016]
- Mg2+ (optimum concentration 5 mM); Neurospora crassa [Kiritani 1966]
- Mg2+ (required); Saccharomyces cerevisiae, Salmonella enterica subsp. enterica serovar Typhimurium, Neurospora crassa, Escherichia coli, Spinacia oleracea, Hordeum vulgare, Ipomoea purpurea, Solanum nigrum, Echinochloa crus-galli, Ignisphaera aggregans, Azotobacter vinelandii, Alicyclobacillus acidocaldarius subsp. acidocaldarius, uncultured archaeon [Ryan 1974, Arfin 1969, Kiritani 1966, Shematek 1973, Hofler 1975, Chunduru 1989, Dumas 1989, Aulabaugh 1990, Mrachko 1992, Dumas 1992, Durner 1993, Dumas 1994, Biou 1997, Rane 1997, Dumas 1997, Wessel 1998, Thomazeau 2000, Dumas 2001, Wang 2005, Cahn 2015]
- Mg2+ (required for the alkyl migration reaction step); Oryza sativa [Liu 2009]
- Mg2+ (required for the alkyl migration reaction, Km is 0.0072 mM, binding structure, overview); Oryza sativa [Leung 2009]
- Mg2+ (required, KM: 0.00324 mM); Oryza sativa [Lee 2005]
- Mg2+ (the coordination geometry for Mg(1) is approximately octahedral, with three water ligands and three protein ligands, the carboxylate groups of D217, E389 and E393. Mg(2) is seven coordinate with six waters and a carboxylate oxygen from D217. A dissociation constant of about 500 microM applies to the interaction of Mg2+ with unliganded enzyme. In presence of NADPH the Kd increases to about 800 microM); Escherichia coli [Wong 2012]
- Mg2+ (the enzyme binds two Mg2+ ions in the active site to bridge the substrate ligand and protein. The substrate binding and catalytic efficiency of KARI are highly dependent on the Mg2+ concentration); Sulfolobus acidocaldarius [Chen 2018]
- Mg2+ (the enzyme utilizes Mg2+ in the enzyme catalysis); Corynebacterium glutamicum [Lee 2019]
- Mg2+ (the reaction requires a divalent metal ion); Escherichia coli [Tyagi 2005a]
- Mg2+ (two ions bind to enzyme); Spinacia oleracea [Biou 1997, Dumas 2001]
- Mg2+ (two magnesium ions are located deep in the active site pocket and are separated by 4.7 A. The side chains of D188 and E192, and four water molecules form ligands with one of the Mg2+ ions, Mg2+(I), and the second Mg2+ ion, Mg2+ (II), is liganded also by the side-chain of D188, in addition to E224 and E228 and three water molecules); Mycobacterium tuberculosis [Krishna 2020]
- Mg2+ (with acetolactate as substrate , Mg2+ is the only divalent metal ion that supports enzyme catalysis); Escherichia coli [Chunduru 1989]
- Mn2+ (activates reaction with 3-hydroxy-3-methyl-2-oxobutanoate, no effect on reaction with acetolactate); Escherichia coli [Chunduru 1989]
- Mn2+ (the reaction requires a divalent metal ion); Escherichia coli [Tyagi 2005a]

Activators (+):
- ascorbic acid (5 mM, enhances activity 2-hydroxy-2-ethyl-3-oxobutanoate as substrate); Vigna radiata var. radiata [Satyanarayana 1965]

Inhibitors (-):
- computer-aided drug design, overview; Escherichia coli, Oryza sativa, Spinacia oleracea [Wang 2008]
- herbicidal effect of inhibitors, overview; Amaranthus retroflexus, Brassica rapa subsp. oleifera, Digitaria adscendens, Echinochloa crus-galli, Medicago sativa [Wang 2005]
- high throughput receptor-based virtual screening of the ZINC/drug like database based on the crystal structure of ketol-acid reductoisomerase/N-hydroxy-N-isopropyloxamate complex, PDB entry 1YVE; Oryza sativa [Liu 2010]
- molecular design of KARI inhibitors, and synthesis, overview. Structure-function relationship, analysis by computational docking of inhibitor molecules to cyrstal structure. No inhibition by 5-[(4-morpholino/piperidin-1-yl)acetyl]-10; Spinacia oleracea [Wang 2009a]
- no inhibition by 1-aminocyclopropanecarboxylate, 1-methylcyclopropanecarboxylate, 2-methylcyclopropanecarboxylate, cyclopropane-1,2-dicarboxylate, and cyclopropanecarboxylate dimethyl ester; Oryza sativa [Lee 2005]
- no inhibition by N'-(5-methyl-1,3,4-thiadiazol-2-yl)-N-cyclopropyformyl-thiourea, N'-(5-ethyl-1,3,4-thiadiazol-2-yl)-N-cyclopropyformyl-thiourea, and N'-(5-propyl-1,3,4-thiadiazol-2-yl)-N-cyclopropyformyl-thiourea; structure-activity relationship; Oryza sativa [Liu 2009]
- no inhibition with p-mercuribenzoate, cysteine, 2-mercaptoethanol; Vigna radiata var. radiata [Satyanarayana 1965]
- ((4-methoxyphenyl)carbamoyl) (5-(5-nitrothiophen-2-yl)-1,3,4-thiadiazol-2-yl)amide; Mycobacterium tuberculosis [Krishna 2020]
- (2E)-1-[(2-fluorophenyl)(imino)methyl]-2-[(4-fluorophenyl)methylidene]-N-[(piperazin-1-yl)methyl]hydrazine-1-carbothioamide (0.2 mM, 82.04% inhibition); Oryza sativa Japonica Group [Wang 2017]
- (2E)-1-[(2-fluorophenyl)(imino)methyl]-2-[(4-fluorophenyl)methylidene]-N-[[4-(4-methylpyrimidin-2-yl)piperazin-1-yl]methyl]hydrazine-1-carbothioamide (0.2 mM, 9.89% inhibition); Oryza sativa Japonica Group [Wang 2017]
- (2E)-1-[(2-fluorophenyl)(imino)methyl]-2-[(4-fluorophenyl)methylidene]-N-[[4-(pyrimidin-2-yl)piperazin-1-yl]methyl]hydrazine-1-carbothioamide (0.2 mM, 11.75% inhibition); Oryza sativa Japonica Group [Wang 2017]
- (2E)-1-[(2-fluorophenyl)(imino)methyl]-N-[(piperazin-1-yl)methyl]-2-[[4-(trifluoromethyl)phenyl]methylidene]hydrazine-1-carbothioamide (0.2 mM, 69.3% inhibition); Oryza sativa Japonica Group [Wang 2017]
- (2E)-1-[(2-fluorophenyl)(imino)methyl]-N-[[4-(pyrimidin-2-yl)piperazin-1-yl]methyl]-2-[[4-(trifluoromethyl)phenyl]methylidene]hydrazine-1-carbothioamide (0.2 mM, 1.17% inhibition; 0.2 mM, 1.35% inhibition; 0.2 mM, 6.68% inhibition); Oryza sativa Japonica Group [Wang 2017]
- (2E)-1-[imino(phenyl)methyl]-N-[[4-(4-methylpyrimidin-2-yl)piperazin-1-yl]methyl]-2-[[4-(trifluoromethyl)phenyl]methylidene]hydrazine-1-carbothioamide (0.2 mM, 12.27% inhibition; 0.2 mM, 61.99% inhibition); Oryza sativa Japonica Group [Wang 2017]
- (2E)-2-[(4-chlorophenyl)methylidene]-1-[(2-fluorophenyl)(imino)methyl]-N-[(piperazin-1-yl)methyl]hydrazine-1-carbothioamide (0.2 mM, 74.8% inhibition); Oryza sativa Japonica Group [Wang 2017]
- (2E)-2-[(4-chlorophenyl)methylidene]-1-[(2-fluorophenyl)(imino)methyl]-N-[[4-(4-methylpyrimidin-2-yl)piperazin-1-yl]methyl]hydrazine-1-carbothioamide (0.2 mM, 11.94% inhibition); Oryza sativa Japonica Group [Wang 2017]
- (2E)-2-[(4-chlorophenyl)methylidene]-1-[(2-fluorophenyl)(imino)methyl]-N-[[4-(pyrimidin-2-yl)piperazin-1-yl]methyl]hydrazine-1-carbothioamide (0.2 mM, 14.91% inhibition); Oryza sativa Japonica Group [Wang 2017]
- (2E)-2-[(4-chlorophenyl)methylidene]-1-[imino(3,4,5-trimethoxy-2-nitrophenyl)methyl]-N-[[4-(pyrimidin-2-yl)piperazin-1-yl]methyl]hydrazine-1-carbothioamide (0.2 mM, 30.59% inhibition; 0.2 mM, 51.84% inhibition); Oryza sativa Japonica Group [Wang 2017]
- (2E)-2-[(4-chlorophenyl)methylidene]-1-[imino(phenyl)methyl]-N-[(piperazin-1-yl)methyl]hydrazine-1-carbothioamide (0.2 mM, 60.45% inhibition); Oryza sativa Japonica Group [Wang 2017]
- (2E)-2-[(4-chlorophenyl)methylidene]-1-[imino(phenyl)methyl]-N-[[4-(4-methylpyrimidin-2-yl)piperazin-1-yl]methyl]hydrazine-1-carbothioamide (0.2 mM, 28.54% inhibition); Oryza sativa Japonica Group [Wang 2017]
- (2E)-2-[(4-chlorophenyl)methylidene]-1-[imino(phenyl)methyl]-N-[[4-(pyrimidin-2-yl)piperazin-1-yl]methyl]hydrazine-1-carbothioamide (0.2 mM, 7.4% inhibition); Oryza sativa Japonica Group [Wang 2017]
- (2E)-2-[(4-chlorophenyl)methylidene]-N-[[4-(4,6-dimethylpyrimidin-2-yl)piperazin-1-yl]methyl]-1-[(2-fluorophenyl)(imino)methyl]hydrazine-1-carbothioamide (0.2 mM, 23.95% inhibition); Oryza sativa Japonica Group [Wang 2017]
- (2E)-2-[(4-chlorophenyl)methylidene]-N-[[4-(4,6-dimethylpyrimidin-2-yl)piperazin-1-yl]methyl]-1-[imino(3,4,5-trimethoxy-2-nitrophenyl)methyl]hydrazine-1-carbothioamide (0.2 mM, 19.65% inhibition; 0.2 mM, 81.81% inhibition); Oryza sativa Japonica Group [Wang 2017]
- (2E)-2-[(4-fluorophenyl)methylidene]-1-[imino(3,4,5-trimethoxy-2-nitrophenyl)methyl]-N-[[4-(4-methylpyrimidin-2-yl)piperazin-1-yl]methyl]hydrazine-1-carbothioamide (0.2 mM, 7.72% inhibition); Oryza sativa Japonica Group [Wang 2017]
- (2E)-2-[(4-fluorophenyl)methylidene]-1-[imino(3,4,5-trimethoxy-2-nitrophenyl)methyl]-N-[[4-(pyrimidin-2-yl)piperazin-1-yl]methyl]hydrazine-1-carbothioamide (0.2 mM, 13.65% inhibition); Oryza sativa Japonica Group [Wang 2017]
- (2E)-2-[(4-fluorophenyl)methylidene]-1-[imino(phenyl)methyl]-N-[(piperazin-1-yl)methyl]hydrazine-1-carbothioamide (0.2 mM, 72.01% inhibition); Oryza sativa Japonica Group [Wang 2017]
- (2E)-2-[(4-fluorophenyl)methylidene]-1-[imino(phenyl)methyl]-N-[[4-(4-methylpyrimidin-2-yl)piperazin-1-yl]methyl]hydrazine-1-carbothioamide (0.2 mM, 10.34% inhibition); Oryza sativa Japonica Group [Wang 2017]
- (2E)-2-[(4-fluorophenyl)methylidene]-1-[imino(phenyl)methyl]-N-[[4-(pyrimidin-2-yl)piperazin-1-yl]methyl]hydrazine-1-carbothioamide (0.2 mM, 10.14% inhibition); Oryza sativa Japonica Group [Wang 2017]
- (2E)-N-[[4-(4,6-dimethylpyrimidin-2-yl)piperazin-1-yl]methyl]-1-[(2-fluorophenyl)(imino)methyl]-2-[(4-fluorophenyl)methylidene]hydrazine-1-carbothioamide (0.2 mM, 75.66% inhibition); Oryza sativa Japonica Group [Wang 2017]
- (2E)-N-[[4-(4,6-dimethylpyrimidin-2-yl)piperazin-1-yl]methyl]-2-[(4-fluorophenyl)methylidene]-1-[imino(3,4,5-trimethoxy-2-nitrophenyl)methyl]hydrazine-1-carbothioamide (0.2 mM, 6.22% inhibition; 0.2 mM, 78.38% inhibition); Oryza sativa Japonica Group [Wang 2017]
- (2E)-N-[[4-(4,6-dimethylpyrimidin-2-yl)piperazin-1-yl]methyl]-2-[(4-fluorophenyl)methylidene]-1-[imino(phenyl)methyl]hydrazine-1-carbothioamide (0.2 mM, 8.19% inhibition); Oryza sativa Japonica Group [Wang 2017]
- (E)-[6-(4-fluorophenyl)-2-sulfanylidene-1,6-dihydropyrimidin-5(2H)-ylidene](4-methylphenyl)methanolate; Mycobacterium tuberculosis [Krishna 2019]
- 1,1-cyclopropanedicarboxylic acid (i.e. CPCA, inhibition in vivo, effect on pea root length, shoot length, and fermentative metabolism, effects of KARI inhibition effects on other enzymes, such as alcohol dehydrogenase, EC 1.1.1.1, pyruvate dehydrogenase, EC 4.1.1.1, lactate dehydrogenase, EC 1.1.1.27, and alanine aminotransferase, EC 2.6.1.2, overview); Pisum sativum [Zabalza 2005]
- 1-aminocarbonyl-cyclopropane carboxylate; Oryza sativa [Wang 2007]
- 1-aminocarbonylcyclopropanecarboxylate; Oryza sativa [Lee 2005]
- 1-carbamoylcyclopropanecarboxylic acid; Oryza sativa [Liu 2010]
- 1-cyano-cyclopropane carboxylate; Oryza sativa [Wang 2007]
- 1-cyano-cyclopropane-1-carboxylate; Oryza sativa Japonica Group [Wang 2017]
- 1-cyano-N-(2,4,5-trichlorophenyl)cyclopropanecarboxamide (inhibition rate: 0%); Spinacia oleracea [Liu 2007]
- 1-cyano-N-(2,4-dichlorophenyl)cyclopropanecarboxamide (inhibition rate: 97.04%); Spinacia oleracea [Liu 2007]
- 1-cyano-N-(2-hydroxyethyl)cyclopropanecarboxamide (inhibition rate: 98.92%); Spinacia oleracea [Liu 2007]
- 1-cyano-N-(2-methylphenyl)cyclopropanecarboxamide (inhibition rate: 100%); Spinacia oleracea [Liu 2007]
- 1-cyano-N-(4-methoxyphenyl)cyclopropanecarboxamide (inhibition rate: 3.95%); Spinacia oleracea [Liu 2007]
- 1-cyano-N-(4-methylphenyl)cyclopropanecarboxamide (inhibition rate: 61.21%); Spinacia oleracea [Liu 2007]
- 1-cyano-N-[(E)-(3,3-dichloroprop-1-yn-1-yl)diazenyl]sulfanylcyclopropanecarboxamide (inhibition rate: 100%); Spinacia oleracea [Liu 2007]
- 1-cyano-N-[2-(trifluoromethyl)phenyl]cyclopropanecarboxamide (inhibition rate: 0%); Spinacia oleracea [Liu 2007]
- 1-cyano-N-[3-(trifluoromethyl)phenyl]cyclopropanecarboxamide (inhibition rate: 0%); Spinacia oleracea [Liu 2007]
- 1-cyano-N-[4-(trifluoromethyl)phenyl]cyclopropanecarboxamide (inhibition rate: 0%); Spinacia oleracea [Liu 2007]
- 1-cyano-N-[[(3-methylcyclopropa-1,2-dien-1-yl)amino]sulfanyl]cyclopropanecarboxamide (inhibition rate: 69.81%); Spinacia oleracea [Liu 2007]
- 1-cyano-N-phenylcyclopropanecarboxamide (inhibition rate: 77.23%); Spinacia oleracea [Liu 2007]
- 1-cyanocyclopropanecarboxylate; Oryza sativa [Lee 2005]
- 1-cyanocyclopropanecarboxylic acid; Oryza sativa [Liu 2010]
- 1-cyanocyclopropanecarboxylic acid (inhibition rate: 100%); Spinacia oleracea [Liu 2007]
- 1-hydroxycyclopropanecarboxylate; Oryza sativa [Lee 2005]
- 11-dihydro-5H-dibenzo[b,e][1,4]diazepin-11-one; Spinacia oleracea [Wang 2009a]
- 2,3-dihydroxy-3-isovalerate; Spinacia oleracea [Dumas 1992]
- 2,3-dihydroxy-3-methylbutanoic acid (linear noncompetitive inhibitor of both 2-acetolactate and NADPH); Salmonella enterica subsp. enterica serovar Typhimurium [Arfin 1969]
- 2,3-dihydroxy-3-methylbutyrate; Escherichia coli [Chunduru 1989]
- 2-(4-benzylpiperazin-1-yl)-N-(3,4-dichlorophenyl)acetamide (28.3% inhibition at 100 microg/ml); Echinochloa crus-galli [Wang 2009b]
- 2-(4-benzylpiperazin-1-yl)-N-(3,4-dichlorophenyl)acetamide (48.1% inhibition at 200 microg/ml); Oryza sativa [Wang 2009b]
- 2-(4-benzylpiperazin-1-yl)-N-(3,4-dichlorophenyl)acetamide (72.6% inhibition at 100 microg/ml); Brassica rapa subsp. oleifera [Wang 2009b]
- 2-(4-benzylpiperazin-1-yl)-N-arylacetamide; Spinacia oleracea [Wang 2009a]
- 2-(4-methoxybenzamido)benzoic acid; Spinacia oleracea [Wang 2009a]
- 2-[2-(4-morpholino)]acetamido-4-methylthiazole; Spinacia oleracea [Wang 2009a]
- 2-[[(4-methoxyphenyl)carbonyl]amino]benzoic acid (25.9% inhibition at 100 microg/ml); Echinochloa crus-galli [Wang 2009b]
- 2-[[(4-methoxyphenyl)carbonyl]amino]benzoic acid (52% inhibition at 100 microg/ml); Brassica rapa subsp. oleifera [Wang 2009b]
- 2-[[(4-methoxyphenyl)carbonyl]amino]benzoic acid (57.4% inhibition at 200 microg/ml); Oryza sativa [Wang 2009b]
- 2-dimethylphosphinoyl-2-hydroxyacetate (i.e. Hoe 704, potent competitive inhibitor in vitro but weak in vivo); Spinacia oleracea, Oryza sativa [Wang 2008, Liu 2009]
- 2-dimethylphosphinoyl-2-hydroxyacetic acid (competitive, reversible); Hordeum vulgare [Durner 1993]
- 2-dimethylphosphinoyl-2-hydroxyacetic acid (i.e. HOE 704, inhibition in vivo, effect on pea root length, shoot length, and fermentative metabolism, effects of KARI inhibition on other enzymes, such as alcohol dehydrogenase, EC 1.1.1.1, pyruvate dehydrogenase, EC 4.1.1.1, lactate dehydrogenase, EC 1.1.1.27, and alanine aminotransferase, EC 2.6.1.2, overview); Pisum sativum [Zabalza 2005]
- 2-dimethylphosphinoyl-2-hydroxyacetic acid (nearly irreversible; reversible, strong competitive inhibition); Ipomoea purpurea, Solanum nigrum, Spinacia oleracea [Dumas 1994]
- 2-dimethylphosphoryl-2-hydroxy-acetic acid (i.e. Hoe 704, reversible inhibitor); Campylobacter jejuni, Mycobacterium tuberculosis [Wun 2020]
- 2-hydroxy-2-methyl-3-oxopentanoate; Spinacia oleracea [Dumas 1992]
- 2-Hydroxy-2-methylbutyrate (0.01 M 45% inhibition); Salmonella enterica subsp. enterica serovar Typhimurium [Arfin 1969]
- 2-Hydroxybutyrate (0.01 M, 48% inhibition); Salmonella enterica subsp. enterica serovar Typhimurium [Arfin 1969]
- 2-Hydroxyisovalerate (0.01 M, 38% inhibition); Salmonella enterica subsp. enterica serovar Typhimurium [Arfin 1969]
- 2-Hydroxyisovalerate (noncompetitive); Salmonella enterica subsp. enterica serovar Typhimurium [Shematek 1973]
- 2-Methyllactate (0.001 M, 61% inhibition; competitive); Salmonella enterica subsp. enterica serovar Typhimurium [Arfin 1969]
- 2-Methyllactate (competitive); Escherichia coli [Mrachko 1992]
- 2-Methyllactate (uncompetitive; uncompetitive with respect to NADPH); Escherichia coli [Chunduru 1989]
- 2-Oxo-3-hydroxyisovalerate (0.001 mM, 58% inhibition); Salmonella enterica subsp. enterica serovar Typhimurium [Arfin 1969]
- 2-oxoisovalerate (0.01 M, 21% inhibition); Salmonella enterica subsp. enterica serovar Typhimurium [Arfin 1969]
- 3-aminopyridine-NADP+; Escherichia coli [Chunduru 1989]
- 3-hydroxy-2-oxobutanoic acid; Amaranthus retroflexus, Brassica rapa subsp. oleifera, Digitaria adscendens, Echinochloa crus-galli, Medicago sativa [Wang 2005]
- 3-hydroxy-3-methyl-2-oxobutanoic acid; Amaranthus retroflexus, Brassica rapa subsp. oleifera, Digitaria adscendens, Echinochloa crus-galli, Medicago sativa [Wang 2005]
- 4,4'-(pentamethylenedioxy)dibenzamidne bis(2-hydroxyethanesulfonate) (binding structure and inhibition mechanism, overview); Escherichia coli, Oryza sativa [Wang 2008]
- 4-(2,4-dichlorophenoxy)benzenecarboximidamide; Oryza sativa [Wang 2008]
- 4-(2-fluorophenoxy)benzenecarboximidamide; Oryza sativa [Wang 2008]
- 4-(3-chlorophenoxy)benzenecarboximidamide; Oryza sativa [Wang 2008]
- 4-(4-chlorophenoxy)benzenecarboximidamide; Oryza sativa [Wang 2008]
- 4-phenoxybenzenecarboximidamide; Oryza sativa [Wang 2008]
- 6-hydroxy-2-methylthiazolo[4,5-d]pyrimidine-5,7(4H,6H)-dione (NSC116565, potent time-dependent inhibitor. The inhibitor binds to Mycobacterium tuberculosis KARI in the presence and absence of the cofactor, NADPH. Inhibits the growth of Mycobacterium tuberculosis H37Ra strain with MIC50 value of 0.00293 mM; NSC116565, potent time-dependent inhibitor. The inhibitor binds to Mycobacterium tuberculosis KARI in the presence and absence of the cofactor, NADPH. Inhibits the growth of Mycobacterium tuberculosis H37Rv strain with MIC50 value of 0.00606 mM); Mycobacterium tuberculosis [Lin 2021]
- arsenite (slight inhibition); Vigna radiata var. radiata [Satyanarayana 1965]
- ascorbic acid (slight inhibition with 2-acetolactate as substrate); Vigna radiata var. radiata [Satyanarayana 1965]
- chlorsulfuron (herbicide); Amaranthus retroflexus, Brassica rapa subsp. oleifera, Digitaria adscendens, Echinochloa crus-galli, Medicago sativa [Wang 2005]
- cyclopropane-1,1-dicarboxylate; Oryza sativa [Wang 2007, Wang 2008]
- cyclopropane-1,1-dicarboxylate (0.2 mM, 100% inhibition); Oryza sativa Japonica Group [Wang 2017]
- cyclopropane-1,1-dicarboxylate (a competitive slow-, tight-binding inhibitor); Oryza sativa [Lee 2005]
- cyclopropane-1,1-dicarboxylate (binds in a competitively and in multi-dentate manner to the enzyme; the compounds bind competitively and in multi-dentate manner to the enzyme); Staphylococcus aureus [Patel 2017]
- cyclopropane-1,1-dicarboxylate (reversible inhibitor); Campylobacter jejuni, Mycobacterium tuberculosis [Wun 2020]
- cyclopropane-1,1-dicarboxylic acid; Oryza sativa [Liu 2010]
- dimethylmalonate (slow-binding inhibitor); Oryza sativa [Lee 2005]
- ethyl 1-cyanocyclopropanecarboxylate (inhibition rate: 0%); Spinacia oleracea [Liu 2007]
- ethyl 3-hydroxy-2-oxobutanoate; Amaranthus retroflexus, Brassica rapa subsp. oleifera, Digitaria adscendens, Echinochloa crus-galli, Medicago sativa [Wang 2005]
- ethyl 3-methyl-3-hydroxy-2-oxobutanoate; Amaranthus retroflexus, Brassica rapa subsp. oleifera, Digitaria adscendens, Echinochloa crus-galli, Medicago sativa [Wang 2005]
- ethyl [(2-chlorophenyl)(hydroxy)amino](oxo)acetate; Oryza sativa [Wang 2007]
- ethyl [[4-(cyanomethyl)phenyl](hydroxy)amino](oxo)acetate; Oryza sativa [Wang 2007]
- ethyl [hydroxy(2-methylphenyl)amino](oxo)acetate; Oryza sativa [Wang 2007]
- ethyl [hydroxy(4-methylphenyl)amino](oxo)acetate; Oryza sativa [Wang 2007]
- ethylene glycol (exhibits competitive and uncompetitive inhibition); Oryza sativa [Leung 2009]
- HOE 704 (i.e. 2-dimethylphosphinoyl-2-hydroxyacetic acid, competitive inhibitor, potent in vitro, weak as in vivo herbicide); Amaranthus retroflexus, Brassica rapa subsp. oleifera, Digitaria adscendens, Echinochloa crus-galli, Medicago sativa [Wang 2005]
- hydroxy(methyl)propanedioic acid; Staphylococcus aureus [Yu 2020]
- IpOHA (competitive inhibitor, potent in vitro, weak as in vivo herbicide); Amaranthus retroflexus, Brassica rapa subsp. oleifera, Digitaria adscendens, Echinochloa crus-galli, Medicago sativa [Wang 2005]
- L-ascorbic acid (slightly inhibitory with alpha-acetolactate as substrate); Vigna radiata var. radiata [Satyanarayana 1965]
- leucine; Corynebacterium glutamicum [Leyval 2003]
- methyl [hydroxy(1-methylethyl)amino](oxo)acetate; Oryza sativa [Wang 2007]
- metsulfuron-methyl (herbicide); Amaranthus retroflexus, Brassica rapa subsp. oleifera, Digitaria adscendens, Echinochloa crus-galli, Medicago sativa [Wang 2005]
- MMV553002 i.e. 3-((methylsulfonyl)methyl)-2H-benzo[b][1,4]oxazin-2-one; Mycobacterium tuberculosis, Staphylococcus aureus [Bayaraa 2020]
- MMV688271; Mycobacterium tuberculosis, Staphylococcus aureus [Bayaraa 2020]
- Mn2+ (with acetolactate as substrate, Mn2+ behaves as a competitive inhibitor in presence of Mg2+); Escherichia coli [Chunduru 1989]
- N'-(5-(2-chlorophenyl)-1,3,4-thiadiazol-2-yl)-N-cyclopropyformyl-thiourea; Oryza sativa [Liu 2009]
- N'-(5-(2-fluorophenyl)-1,3,4-thiadiazol-2-yl)-N-cyclopropyformyl-thiourea; Oryza sativa [Liu 2009]
- N'-(5-(2-methyl-phenyl)-1,3,4-thiadiazol-2-yl)-N-cyclopropyformyl-thiourea; Oryza sativa [Liu 2009]
- N'-(5-(3-methyl-phenyl)-1,3,4-thiadiazol-2-yl)-N-cyclopropyformyl-thiourea; Oryza sativa [Liu 2009]
- N'-(5-(3-pyridinyl)-1,3,4-thiadiazol-2-yl)-N-cyclopropyformyl-thiourea; Oryza sativa [Wang 2008, Liu 2009]
- N'-(5-(4-chlorophenyl)-1,3,4-thiadiazol-2-yl)-N-cyclopropyformyl-thiourea; Oryza sativa [Wang 2008, Liu 2009]

References:
[Ryan 1974] Ryan, E.D.; Kohlhaw, G.B. Subcellular localization of isoleucine-valine biosynthetic enzymes in yeast (1974), J. Bacteriol., 120, 631-637.
[Arfin 1969] Arfin, S.M.; Umbarger, H.E. Purification and properties of the acetohydroxy acid isomeroreductase of Salmonella typhimurium (1969), J. Biol. Chem., 244, 1118-1127.
[Satyanarayana 1965] Satyanarayana, T.; Radhakrishnan, A.N. Biosynthesis of valine and isoleucine in plants. 3. Reductoisomerase of Phaseolus radiatus (1965), Biochim. Biophys. Acta, 110, 380-388.
[Kiritani 1966] Kiritani, K.; Narise, S.; Wagner, R.P. The reductoisomerase of Neurospora crassa (1966), J. Biol. Chem., 241, 2047-2051.
[Shematek 1973] Shematek, E.M.; Arfin, S.M.; Diven, W.F. A kinetic study of alpha-acetohydroxy acid isomeroreductase from Salmonella typhimurium (1973), Arch. Biochem. Biophys., 158, 132-138.
[Hofler 1975] Hofler, J.G.; Decedue, C.J.; Luginbuhl, G.H.; Reynolds, J.A.; Burns, R.O. The subunit structure of alpha-acetohydroxyacid isomeroreductase from Salmonella typhimurium (1975), J. Biol. Chem., 250, 877-882.
[Chunduru 1989] Chunduru, S.K.; Mrachko, G.T.; Calvo, K.C. Mechanism of ketol acid reductoisomerase--steady-state analysis and metal ion requirement (1989), Biochemistry, 28, 486-493.
[Dumas 1989] Dumas, R.; Joyard, J.; Douce, R. Purification and characterization of acetohydroxyacid reductoisomerase from spinach chloroplasts (1989), Biochem. J., 262, 971-976.
[Aulabaugh 1990] Aulabaugh, A.; Schloss, J.V. Oxalyl hydroxamates as reaction-intermediate analogues for ketol-acid reductoisomerase (1990), Biochemistry, 29, 2824-2830.
[Mrachko 1992] Mrachko, G.T.; Chunduru, S.K.; Calvo, K.C. The pH dependence of the kinetic parameters of ketol acid reductoisomerase indicates a proton shuttle mechanism for alkyl migration (1992), Arch. Biochem. Biophys., 294, 446-453.
[Dumas 1992] Dumas, R.; Job, D.; Ortholand, J.Y.; Emeric, G.; Greiner, A.; Douce, R. Isolation and kinetic properties of acetohydroxy acid isomeroreductase from spinach (Spinacia oleracea) chloroplasts overexpressed in Escherichia coli (1992), Biochem. J., 288, 865-874.
[Durner 1993] Durner, J.; Knoerzer, O.C.; Boeger, P. Ketol-acid reductoisomerase from barley (Hordeum vulgare). Purification, properties, and specific inhibition (1993), Plant Physiol., 103, 903-910.
[Dumas 1994] Dumas, R.; Cornillon-Bertrand, C.; Guigue-Talet, P.; Genix, P.; Douce, R.; Job, D. Interactions of plant acetohydroxy acid isomeroreductase with reaction intermediate analogues: correlation of the slow, competitive, inhibition kinetics of enzyme activity and herbicidal effects (1994), Biochem. J., 301, 813-820.
[Biou 1997] Biou, V.; Dumas, R.; Cohen-Addad, C.; Douce, R.; Job, D.; Pebay-Peyroula, E. The crystal structure of plant acetohydroxy acid isomeroreductase complexed with NADPH, two magnesium ions and a herbicidal transition state analog determined at 1.65 A resolution (1997), EMBO J., 16, 3405-3415.
[Rane 1997] Rane, M.J.; Calvo, K.C. Reversal of the nucleotide specificity of ketol acid reductoisomerase by site-directed mutagenesis identifies the NADPH binding site (1997), Arch. Biochem. Biophys., 338, 83-89.
[Dumas 1997] Dumas, R.; Biou, V.; Douce, R. Purification and characterization of a fusion protein of plant acetohydroxy acid synthase and acetohydroxy acid isomeroreductase (1997), FEBS Lett., 408, 156-160.
[Wessel 1998] Wessel, P.M.; Biou, V.; Douce, R.; Dumas, R. A loop deletion in the plant acetohydroxy acid isomeroreductase homodimer generates an active monomer with reduced stability and altered magnesium affinity (1998), Biochemistry, 37, 12753-12760.
[Thomazeau 2000] Thomazeau, K.; Dumas, R.; Halgand, F.; Forest, E.; Douce, R.; Biou, V. Structure of spinach acetohydroxyacid isomeroreductase complexed with its reaction product dihydroxymethylvalerate, manganese and (phospho)-ADP-ribose (2000), Acta Crystallogr. Sect. D, 56, 389-397.
[Dumas 2001] Dumas, R.; Biou, V.; Halgand, F.; Douce, R.; Duggleby, R.G. Enzymology, structure, and dynamics of acetohydroxy acid isomeroreductase (2001), Acc. Chem. Res., 34, 399-408.
[Tyagi 2005a] Tyagi, R.; Lee, Y.T.; Guddat, L.W.; Duggleby, R.G. Probing the mechanism of the bifunctional enzyme ketol-acid reductoisomerase by site-directed mutagenesis of the active site (2005), FEBS J., 272, 593-602.
[Leyval 2003] Leyval, D.; Uy, D.; Delaunay, S.; Goergen, J.L.; Engasser, J.M. Characterisation of the enzyme activities involved in the valine biosynthetic pathway in a valine-producing strain of Corynebacterium glutamicum (2003), J. Biotechnol., 104, 241-252.
[Elisakova 2005] Elisakova, V.; Patek, M.; Holatko, J.; Nesvera, J.; Leyval, D.; Goergen, J.L.; Delaunay, S. Feedback-resistant acetohydroxy acid synthase increases valine production in Corynebacterium glutamicum (2005), Appl. Environ. Microbiol., 71, 207-213.
[Zabalza 2005] Zabalza, A.; Gonzalez, E.M.; Arrese-Igor, C.; Royuela, M. Fermentative metabolism is induced by inhibiting different enzymes of the branched-chain amino acid biosynthesis pathway in pea plants (2005), J. Agric. Food Chem., 53, 7486-7493.
[Wang 2005] Wang, B.L.; Duggleby, R.G.; Li, Z.M.; Wang, J.G.; Li, Y.H.; Wang, S.H.; Song, H.B. Synthesis, crystal structure and herbicidal activity of mimics of intermediates of the KARI reaction (2005), Pest Manag. Sci., 61, 407-412.
[Lee 2005] Lee, Y.; Ta, H.T.; Duggleby, R.G. Cyclopropane-1,1-dicarboxylate is a slow-, tight-binding inhibitor of rice ketol-acid reductoisomerase (2005), Plant Sci., 168, 1035-1040.
[Tyagi 2005b] Tyagi, R.; Duquerroy, S.; Navaza, J.; Guddat, L.W.; Duggleby, R.G. The crystal structure of a bacterial class II ketol-acid reductoisomerase: domain conservation and evolution (2005), Protein Sci., 14, 3089-3100.
[Liu 2007] Liu, X.H.; Chen, P.Q.; Wang, B.L.; Li, Y.H.; Wang, S.H.; Li, Z.M. Synthesis, bioactivity, theoretical and molecular docking study of 1-cyano-N-substituted-cyclopropanecarboxamide as ketol-acid reductoisomerase inhibitor (2007), Bioorg. Med. Chem. Lett., 17, 3784-3788.
[Wang 2007] Wang, B.; Li, Z.; Li, Y.; Wang, S. Syntheses and biological activities of ethyl N-hydroxy-N-(substituted)phenyloxamates as KARI inhibitors (2007), Chem. Res. Chin. Univ., 23, 280-283.
[Wang 2008] Wang, B.; Li, Y.; Wang, J.; Ma, Y.; Li, Z. Molecular design, synthesis and biological activities of amidines as new ketol-acid reductoisomerase inhibitors (2008), Chin. Chem. Lett., 19, 651-654.
[Wang 2009a] Wang, B.; Ma, Y.; Li, Y.; Wang, S.; Li, Z. The design, synthesis of amide KARI inhibitors and their biological activities (2009), Front. Chem. Chin., 4, 186-190.
[Liu 2009] Liu, X.H.; Zhang, C.Y.; Guo, W.C.; Li, Y.H.; Chen, P.Q.; Wang, T.; Dong, W.L.; Wang, B.L.; Sun, H.W.; Li, Z.M. Synthesis, bioactivity and SAR study of N-(5-substituted-1,3,4-thiadiazol-2-yl)-N-cyclopropylformyl-thioureas as ketol-acid reductoisomerase inhibitors (2009), J. Enzyme Inhib. Med. Chem., 24, 545-552.
[Leung 2009] Leung, E.W.; Guddat, L.W. Conformational changes in a plant ketol-acid reductoisomerase upon Mg2+ and NADPH binding as revealed by two crystal structures (2009), J. Mol. Biol., 389, 167-182.
[Liu 2010] Liu, X.H.; Chen, P.Q.; Wang, B.L.; Dong, W.L.; Li, Y.H.; Xie, X.Q.; Li, Z.M. High throughput receptor-based virtual screening under ZINC database, synthesis, and biological evaluation of ketol-acid reductoisomerase inhibitors (2010), Chem. Biol. Drug Des., 75, 228-232.
[Wang 2009b] Wang, B.; Ma, Y.; Li, Y.; Wang, S.; Li, Z. The design, synthesis of amide KARI inhibitors and their biological activities (2009), Front. Chem., 4, 186-190.
[Wong 2012] Wong, S.H.; Lonhienne, T.G.; Winzor, D.J.; Schenk, G.; Guddat, L.W. Bacterial and plant ketol-acid reductoisomerases have different mechanisms of induced fit during the catalytic cycle (2012), J. Mol. Biol., 424, 168-179.
[Cahn 2015] Cahn, J.K.; Brinkmann-Chen, S.; Spatzal, T.; Wiig, J.A.; Buller, A.R.; Einsle, O.; Hu, Y.; Ribbe, M.W.; Arnold, F.H. Cofactor specificity motifs and the induced fit mechanism in Class I ketol-acid reductoisomerases (2015), Biochem. J., 468, 475-484.
[Reisse 2015] Reisse, S.; Garbe, D.; Brueck, T. Identification and optimization of a novel thermo- and solvent stable ketol-acid reductoisomerase for cell free isobutanol biosynthesis (2015), Biochimie, 108, 76-84.
[Tadrowski 2016] Tadrowski, S.; Pedroso, M.M.; Sieber, V.; Larrabee, J.A.; Guddat, L.W.; Schenk, G. Metal ions play an essential catalytic role in the mechanism of ketol-acid reductoisomerase (2016), Chemistry, 22, 7427-7436.
[Lv 2016] Lv, Y.; Kandale, A.; Wun, S.J.; McGeary, R.P.; Williams, S.J.; Kobe, B.; Sieber, V.; Schembri, M.A.; Schenk, G.; Guddat, L.W. Crystal structure of Mycobacterium tuberculosis ketol-acid reductoisomerase at 1.0 A resolution - a potential target for anti-tuberculosis drug discovery (2016), FEBS J., 283, 1184-1196.
[Verdel-Aranda 2015] Verdel-Aranda, K.; Lopez-Cortina, S.T.; Hodgson, D.A.; Barona-Gomez, F. Molecular annotation of ketol-acid reductoisomerases from Streptomyces reveals a novel amino acid biosynthesis interlock mediated by enzyme promiscuity (2015), Microb. Biotechnol., 8, 239-252.
[Wun 2020] Wun, S.J.; Johnson, L.A.; You, L.; McGeary, R.P.; Brueck, T.; Schenk, G.; Guddat, L.W. Inhibition studies of ketol-acid reductoisomerases from pathogenic microorganisms (2020), Arch. Biochem. Biophys., 692, 108516 .
[Wang 2017] Wang, B.L.; Zhang, L.Y.; Liu, X.H.; Ma, Y.; Zhang, Y.; Li, Z.M.; Zhang, X. Synthesis, biological activities and SAR studies of new 3-substitutedphenyl-4-substituted benzylideneamino-1,2,4-triazole Mannich bases and bis-Mannich bases as ketol-acid reductoisomerase inhibitors (2017), Bioorg. Med. Chem. Lett., 27, 5457-5462 .
[Yu 2020] Yu, M.J.; Wu, J.; Chen, S.L. Mechanism and inhibitor exploration with binuclear Mg ketol-acid reductoisomerase targeting the biosynthetic pathway of branched-chain amino acids (2020), ChemBioChem, 21, 381-391 .
[Patel 2017] Patel, K.M.; Teran, D.; Zheng, S.; Kandale, A.; Garcia, M.; Lv, Y.; Schembri, M.A.; McGeary, R.P.; Schenk, G.; Guddat, L.W. Crystal structures of Staphylococcus aureus ketol-acid reductoisomerase in complex with two transition state analogues that have biocidal activity (2017), Chemistry, 23, 18289-18295 .
[Bayaraa 2020] Bayaraa, T.; Kurz, J.L.; Patel, K.M.; Hussein, W.M.; Bilyj, J.K.; West, N.P.; Schenk, G.; McGeary, R.P.; Guddat, L.W. Discovery, synthesis and evaluation of a ketol-acid reductoisomerase inhibitor (2020), Chemistry, 26, 8958-8968 .
[Lin 2021] Lin, X.; Kurz, J.L.; Patel, K.M.; Wun, S.J.; Hussein, W.M.; Lonhienne, T.; West, N.P.; McGeary, R.P.; Schenk, G.; Guddat, L.W. Discovery of a pyrimidinedione derivative with potent inhibitory activity against Mycobacterium tuberculosis ketol-acid reductoisomerase (2021), Chemistry, 27, 3130-3141 .
[Krishna 2020] Krishna, V.S.; Zheng, S.; Rekha, E.M.; Nallangi, R.; Sai Prasad, D.V.; George, S.E.; Guddat, L.W.; Sriram, D. Design and development of ((4-methoxyphenyl)carbamoyl) (5-(5-nitrothiophen-2-yl)-1,3,4-thiadiazol-2-yl)amide analogues as Mycobacterium tuberculosis ketol-acid reductoisomerase inhibitors (2020), Eur. J. Med. Chem., 193, 112178 .
[Lee 2019] Lee, D.; Hong, J.; Kim, K.J. Crystal structure and biochemical characterization of ketol-acid reductoisomerase from Corynebacterium glutamicum (2019), J. Agric. Food Chem., 67, 8527-8535 .
[Chen 2019] Chen, C.Y.; Chang, Y.C.; Lin, B.L.; Lin, K.F.; Huang, C.H.; Hsieh, D.L.; Ko, T.P.; Tsai, M.D. Use of cryo-EM To uncover structural bases of pH effect and cofactor bispecificity of ketol-acid reductoisomerase (2019), J. Am. Chem. Soc., 141, 6136-6140 .
[Krishna 2019] Krishna, V.S.; Zheng, S.; Rekha, E.M.; Guddat, L.W.; Sriram, D. Discovery and evaluation of novel Mycobacterium tuberculosis ketol-acid reductoisomerase inhibitors as therapeutic drug leads (2019), J. Comput. Aided Mol. Des., 33, 357-366 .
[Chen 2018] Chen, C.; Ko, T.; Lin, K.; Lin, B.; Huang, C.; Chiang, C.; Horng, J. NADH/NADPH bi-cofactor-utilizing and thermoactive ketol-acid reductoisomerase from Sulfolobus acidocaldarius (2018), Sci. Rep., 8, 7176 .